RHEA:41536: 2,7-dihydroxy-5-methyl-1-naphthoate 7-O-methyltransferase

Enzyme classification: EC 2.1.1.303, 2,7-dihydroxy-5-methyl-1-naphthoate 7-O-methyltransferase
Equation: 2,7-dihydroxy-5-methyl-1-naphthoate + S-adenosyl-L-methionine = 2-hydroxy-7-methoxy-5-methyl-1-naphthoate + S-adenosyl-L-homocysteine + H(+)
Left side:
- 2,7-dihydroxy-5-methyl-1-naphthoate: CHEBI:78281; formula C12H9O4, charge -1; SMILES Cc1cc(O)cc2c(C(=O)[O-])c(O)ccc12
- S-adenosyl-L-methionine [S-adenosyl-L-methionine zwitterion]: CHEBI:59789; formula C15H23N6O5S, charge 1; SMILES C[S+](CC[C@H]([NH3+])C(=O)[O-])C[C@H]1O[C@@H](n2cnc3c(N)ncnc32)[C@H](O)[C@@H]1O
Right side:
- 2-hydroxy-7-methoxy-5-methyl-1-naphthoate: CHEBI:78282; formula C13H11O4, charge -1; SMILES COc1cc(C)c2ccc(O)c(C(=O)[O-])c2c1
- S-adenosyl-L-homocysteine [S-adenosyl-L-homocysteine zwitterion]: CHEBI:57856; formula C14H20N6O5S, charge 0; SMILES Nc1ncnc2c1ncn2[C@@H]1O[C@H](CSCC[C@H]([NH3+])C(=O)[O-])[C@@H](O)[C@H]1O
- H(+) [hydron]: CHEBI:15378; formula H, charge 1; SMILES [H+]
Reaction SMILES (left to right): CC1=C2C=CC(O)=C(C(=O)[O-])C2=CC(O)=C1.C[S+](CC[C@H]([NH3+])C(=O)[O-])C[C@H]1O[C@@H](N2C=NC3=C2N=CN=C3N)[C@H](O)[C@@H]1O>>COC1=CC(C)=C2C=CC(O)=C(C(=O)[O-])C2=C1.NC1=NC=NC2=C1N=CN2[C@@H]1O[C@H](CSCC[C@H]([NH3+])C(=O)[O-])[C@@H](O)[C@H]1O.[H+]
Status: approved, chemically balanced.
Cross-references: MetaCyc RXN-15306

Enzymes curated in Swiss-Prot (1 proteins, 1 organisms):
- Streptomyces carzinostaticus: ncsB1, 2,7-dihydroxy-5-methyl-1-naphthoate 7-O-methyltransferase (Q84HC8; experimental; PMID:18387946)

Literature: PMID:19702337, PMID:18387946
